Pathway: pyridoxal 5'-phosphate salvage
Organism: Yersinia pestis bv. Antiqua (strain Nepal516)

Class: Cofactor metabolism

Sub-pathway: pyridoxal 5'-phosphate from pyridoxal
Step 1 of 1: Pyridoxal kinase PdxY, gene pdxY (YPN_1825), UniProt Q1CIM6, EC 2.7.1.35
  pyridoxal + ATP = pyridoxal 5'-phosphate + ADP + H(+) [RHEA:10224]
  Cofactors: Mg(2+)
  Function: Pyridoxal kinase involved in the salvage pathway of pyridoxal 5'-phosphate (PLP). Catalyzes the phosphorylation of pyridoxal to PLP.
  Evidence for the pathway: by sequence model

Sub-pathway: pyridoxal 5'-phosphate from pyridoxamine 5'-phosphate
Step 1 of 1: Pyridoxine/pyridoxamine 5'-phosphate oxidase, gene pdxH (YPN_1827), UniProt Q1CIM4, EC 1.4.3.5
  pyridoxamine 5'-phosphate + O2 + H2O = pyridoxal 5'-phosphate + H2O2 + NH4(+) [RHEA:15817]
  pyridoxine 5'-phosphate + O2 = pyridoxal 5'-phosphate + H2O2 [RHEA:15149]
  Cofactors: FMN
  Evidence for the pathway: by sequence model

Sub-pathway: pyridoxal 5'-phosphate from pyridoxine 5'-phosphate
Step 1 of 1: Pyridoxine/pyridoxamine 5'-phosphate oxidase, gene pdxH (YPN_1827), UniProt Q1CIM4, EC 1.4.3.5
  pyridoxamine 5'-phosphate + O2 + H2O = pyridoxal 5'-phosphate + H2O2 + NH4(+) [RHEA:15817]
  pyridoxine 5'-phosphate + O2 = pyridoxal 5'-phosphate + H2O2 [RHEA:15149]
  Cofactors: FMN
  Function: Catalyzes the oxidation of either pyridoxine 5'-phosphate (PNP) or pyridoxamine 5'-phosphate (PMP) into pyridoxal 5'-phosphate (PLP).
  Evidence for the pathway: by sequence model
